Complex: Thyroglobulin folding complex (Tg, Hspa5, Erp29, Grp94)
Species: Rattus norvegicus
Database: CORUM
Functions: protein stabilization; protein folding
Purification: coimmunoprecipitation
Reference: PMID 11884402

Subunits (4):
- Hsp90b1 (heat shock protein 90 beta family member 1): Glucose-regulated protein 94
- Tg (thyroglobulin): Thyroglobulin 
- Erp29 (endoplasmic reticulum protein 29): Endoplasmic reticulum resident protein 29 
- Hspa5 (heat shock protein family A (Hsp70) member 5): 78 kDa glucose-regulated protein
